MNXR174590: Mg2+-ATPase

Reaction: 1-octadecanoyl-2-(9Z,12Z,15Z-octadecatrienoyl)-sn-glycero-3-phospho-1D-myo-inositol (MNXM1369085) [side 1] + H(+) (MNXM1) [side 2] + ADP (MNXM40333) [side 2] + phosphate (MNXM9) [side 2] = 1-octadecanoyl-2-(9Z,12Z,15Z-octadecatrienoyl)-sn-glycero-3-phospho-1D-myo-inositol (MNXM1369085) [side 2] + ATP (MNXM3) [side 2] + H2O (WATER) [side 2]
Mass and charge balanced. Transport between compartments.
EC numbers: 3.6.3.1 (Transferred entry: 7.6.2.1)

The same reaction in each source database:
- ModelSEED rxn18263 (Mg2+-ATPase; 3.6.3.1-RXN.ce.metaexp.CPD-8326_CPD-8326; ATP phosphohydrolase (phospholipid-flipping); aminophospholipid-transporting ATPase; flippase; phospholipid-translocating ATPase): H2O [inside] + ATP [inside] + 1-18:0-2-18:3-phosphatidylinositol [inside] = ADP [inside] + Phosphate [inside] + H+ [inside] + 1-18:0-2-18:3-phosphatidylinositol [outside]
